Schematic summary of the proposed role of mitochondrial cardiolipin oxidation in Beta-cell failure in type 2 diabetes mellitus
Mitochondrial Dysfunction and β-Cell Failure in Type 2 Diabetes Mellitus. Zhongmin Alex Ma, et al. Exp Diabetes Res. 2012;2012:703538. PMC3216264, F2

Schematic summary of the proposed role of mitochondrial cardiolipin oxidation in β-cell failure in type 2 diabetes mellitus. Oxidative stress results in increased mitochondrial ROS generation in β-cells. With moderate oxidative stress, ROS oxidize polyunsaturated fatty acid (PUFA) substituents in mitochondrial cardiolipin molecules, which may generate signals that mitigate ROS production via effects on respiratory electron transport chain complexes or on uncoupling protein 2 (UCP2) (dotted arrows). After delivery of the signal from the ROS-PUFA interaction, the oxidized cardiolipin molecule is repaired in a pathway in which iPLA2β excises the oxidized PUFA residue to yielded monolysocardiolipin (MLCL), which is then reacylated with an unoxidized PUFA substituent by MLCL acyltransferase (MLCLAT) to complete the oxidation and repair cycle. Under conditions of overwhelming oxidative stress imposed by high metabolic loads, the rate of cardiolipin oxidation exceeds the capacity of the repair mechanism and oxidized cardiolipin molecules accumulate and compromise mitochondrial membrane integrity, and this leads to cytochrome c (Cyt. c) release into the cytosol and induction of apoptosis, which eventuates in β-cell failure and the development of T2DM. Circumstances in which the capacity of the repair mechanism is overwhelmed in this way would include reductions in iPLA2β activity caused by genetic deficiency, pharmacologic inhibition, or yet to be defined regulatory influences on expression. Block arrows denote the iPLA2β-mediated deacylation; line arrows denote the stimulatory pathway. SFAs: saturated fatty acids.
